YER152C (SGD:S000000954)
Organism: Saccharomyces cerevisiae S288C
Type: Gene Ontology causal activity model

Annotated activities:
- YER152C has L-2-aminoadipate:2-oxoglutarate transaminase activity [PMID 19342587]
- YER152C has no recorded biological process [GO_REF:0000015]
Other statements:
- YER152C (located in cytoplasm) [PMID 14562095]
- YER152C (located in nucleus) [PMID 14562095]